Tmem225 (MGI:MGI:1922917)
Organism: Mus musculus
Type: Gene Ontology causal activity model

Annotated activities:
- Tmem225 has protein phosphatase 1 binding; input Ppp1cc [PMID 25605614]
- Tmem225 has protein phosphatase inhibitor activity; part of negative regulation of phosphatase activity [PMID 25605614]
Other statements:
- Tmem225 (located in inner acrosomal membrane (part of sperm; part of epididymis)) [PMID 25605614]
- Tmem225 (located in outer acrosomal membrane (part of sperm; part of epididymis)) [PMID 25605614]